Exodeoxyribonuclease V gamma chain (recC, b2822, UniProt P07648); also called Exodeoxyribonuclease V 125 kDa polypeptide

Organism: Escherichia coli K-12 MG1655
Location: Cytoplasmic
General function: Involved in exodeoxyribonuclease V activity
Specific function: Exhibits a wide variety of catalytic activities including ATP-dependent exonuclease, ATP-stimulated endonuclease, ATP-dependent helicase and DNA-dependent ATPase activities

Gene Ontology:
Component: exodeoxyribonuclease V complex; macromolecular complex; protein complex
Function: catalytic activity; exodeoxyribonuclease activity; exodeoxyribonuclease activity, producing 5'-phosphomonoesters; exodeoxyribonuclease V activity; exonuclease activity; hydrolase activity; hydrolase activity, acting on ester bonds; nuclease activity

References:
PMID 9278503, PMID 3534791, PMID 3520484, PMID 16738553